MNXR203656: reaction in the MetaNetX namespace

Reaction: reduced [NADPH--hemoprotein reductase] + arnebinol A + O2 = oxidized [NADPH--hemoprotein reductase] + clavilactone A + H2O
Not balanced or not checked.
Compounds:
- reduced [NADPH--hemoprotein reductase] (MNXM1090405; rheaG:11964)
- arnebinol A (MNXM1412271; chebi:232560), C16H16O4, charge 0, SMILES C/C1=C/CCC2=C[C@H](OC2=O)C2=C(O)C=CC(O)=C2C1
- O2 (MNXM735438; chebi:15379), O2, charge 0, SMILES O=O
- oxidized [NADPH--hemoprotein reductase] (MNXM1090406; rheaG:11965)
- clavilactone A (MNXM1412260; chebi:232538), C16H16O5, charge 0, SMILES C/C1=C/CC[C@@]23O[C@@H]2[C@H](OC3=O)C2=C(O)C=CC(O)=C2C1
- H2O (WATER; mnx:WATER), H2O, charge 0, SMILES [H]O[H]

The same reaction in each source database:
- Rhea 82871: arnebinol A + reduced [NADPH--hemoprotein reductase] + O2 = clavilactone A + oxidized [NADPH--hemoprotein reductase] + H2O + H(+)
